Organism: Bos taurus (Bovine)

Sub-pathway: AMP from adenine
Step 1 of 1: Adenine phosphoribosyltransferase, gene APRT, UniProt Q56JW4, EC 2.4.2.7
  AMP + diphosphate = 5-phospho-alpha-D-ribose 1-diphosphate + adenine [RHEA:16609]
  Location: Cytoplasm
  Function: Catalyzes a salvage reaction resulting in the formation of AMP, that is energically less costly than de novo synthesis.
  Evidence for the pathway: by similarity

Pathway: AMP biosynthesis via salvage pathway (purine metabolism) in Bos taurus (Bovine).
